1,2-didecanoylglycerol + H2O = decanoylglycerol + decanoate + H(+)
Rhea reaction RHEA:48596

Left side:
- 1,2-didecanoylglycerol: CHEBI:11152; formula C23H44O5, charge 0; SMILES CCCCCCCCCC(=O)OCC(CO)OC(=O)CCCCCCCCC
- H2O [water]: CHEBI:15377; formula H2O, charge 0; SMILES O
Right side:
- decanoylglycerol [monodecanoylglycerol]: CHEBI:90605; formula C13H26O4, charge 0; SMILES *OCC(CO)O*
- decanoate: CHEBI:27689; formula C10H19O2, charge -1; SMILES CCCCCCCCCC(=O)[O-]
- H(+) [hydron]: CHEBI:15378; formula H, charge 1; SMILES [H+]
Reaction SMILES (left to right): CCCCCCCCCC(=O)OCC(CO)OC(=O)CCCCCCCCC.[H]O[H]>>*OCC(CO)O*.CCCCCCCCCC(=O)[O-].[H+]
Status: approved, chemically balanced.
Gene Ontology function: GO:0120516 diacylglycerol lipase activity
Specific form of: a 1,2-diacylglycerol + H2O = a monoacylglycerol + a fatty acid + H(+) (RHEA:44444)

Enzymes curated in Swiss-Prot (13 proteins, 10 organisms):
- Homo sapiens (Human): PNLIPRP2, Pancreatic lipase-related protein 2 (P54317; physiological direction left-to-right; experimental; PMID:15287741); ABHD11, sn-1-specific diacylglycerol lipase ABHD11 (Q8NFV4; by similarity)
- Rattus norvegicus (Rat): Pnliprp2, Pancreatic lipase-related protein 2 (P54318; physiological direction left-to-right; experimental; PMID:9822688)
- Bos taurus (Bovine): PNLIPRP2, Pancreatic lipase-related protein 2 (A5PK46; physiological direction left-to-right; by similarity); ABHD11, sn-1-specific diacylglycerol lipase ABHD11 (Q3SZ73; curator inference; PMID:17393225)
- Cavia porcellus (Guinea pig): PNLIPRP2, Pancreatic lipase-related protein 2 (P81139; physiological direction left-to-right; by similarity)
- Danio rerio (Zebrafish) (Brachydanio rerio): abhd11, sn-1-specific diacylglycerol lipase ABHD11 (Q6DRD9; by similarity)
- Mus musculus (Mouse): Pnliprp2, Pancreatic lipase-related protein 2 (P17892; physiological direction left-to-right; by similarity); Abhd11, sn-1-specific diacylglycerol lipase ABHD11 (Q8K4F5; by similarity)
- Myocastor coypus (Coypu) (Mus coypus): PNLIPRP2, Pancreatic lipase-related protein 2 (Q64424; physiological direction left-to-right; by similarity)
- Sus scrofa (Pig): PNLIPRP2, Pancreatic lipase-related protein 2 (D7EZN2; physiological direction left-to-right; by similarity)
- Xenopus laevis (African clawed frog): abhd11, sn-1-specific diacylglycerol lipase ABHD11 (Q2TAP9; by similarity)
- Xenopus tropicalis (Western clawed frog) (Silurana tropicalis): abhd11, sn-1-specific diacylglycerol lipase ABHD11 (Q0V9K2; by similarity)

Literature: PMID:15287741
